Organism: Homo sapiens
Source: UniProt_topology, locational category of intercellular communication

Members (5205):
- , 113, A3GALT2, A4GALT, A4GNT, AADAC, AADACL4, AATK, ABCA1, ABCA10, ABCA12, ABCA13, ABCA2, ABCA3, ABCA4, ABCA5, ABCA6, ABCA7, ABCA8, ABCA9, ABCB1, ABCB10, ABCB11, ABCB4, ABCB5, ABCB6, ABCB7, ABCB8, ABCB9, ABCC1, ABCC10, ABCC11, ABCC12, ABCC2, ABCC3, ABCC4, ABCC5, ABCC6, ABCC8, ABCC9, ABCD1, ABCD2, ABCD3, ABCD4, ABCG1, ABCG2, ABCG4, ABCG5, ABCG8, ABHD1
- ABHD12, ABHD13, ABHD14A, ABHD16A, ABHD2, ABHD3, ABHD6, ABO, ABTB3, ACBD5, ACE, ACE2, ACER1, ACER2, ACER3, ACKR1, ACKR2, ACKR3, ACKR4, ACP2, ACP4, ACSL1, ACSL3, ACSL4, ACSL5, ACSL6, ACVR1, ACVR1B, ACVR1C, ACVR2A, ACVR2B, ACVRL1, ADAM10, ADAM11, ADAM12, ADAM15, ADAM17, ADAM18, ADAM19, ADAM2, ADAM20, ADAM21, ADAM22, ADAM23, ADAM28, ADAM29, ADAM30, ADAM32, ADAM33, ADAM7
- ADAM8, ADAM9, ADCK2, ADCK5, ADCY1, ADCY2, ADCY3, ADCY4, ADCY5, ADCY6, ADCY7, ADCY8, ADCY9, ADCYAP1R1, ADGRA1, ADGRA2, ADGRA3, ADGRB1, ADGRB2, ADGRB3, ADGRD1, ADGRD2, ADGRE1, ADGRE2, ADGRE3, ADGRE4P, ADGRE5, ADGRF1, ADGRF2P, ADGRF3, ADGRF4, ADGRF5, ADGRG1, ADGRG2, ADGRG3, ADGRG4, ADGRG5, ADGRG6, ADGRG7, ADGRL1, ADGRL2, ADGRL3, ADGRL4, ADGRV1, ADIG, ADIPOR1, ADIPOR2, ADORA1, ADORA2A, ADORA2B
- ADORA3, ADRA1A, ADRA1B, ADRA1D, ADRA2A, ADRA2B, ADRA2C, ADRB1, ADRB2, ADRB3, ADTRP, AFG3L2, AGER, AGMO, AGPAT1, AGPAT2, AGPAT3, AGPAT4, AGPAT5, AGTR1, AGTR2, AGTRAP, AIFM2, AIG1, AJAP1, ALCAM, ALDH3A2, ALG1, ALG10, ALG10B, ALG11, ALG12, ALG14, ALG3, ALG5, ALG6, ALG8, ALG9, ALK, ALOX5AP, ALPP, AMFR, AMHR2, AMIGO1, AMIGO2, AMIGO3, AMN, ANKAR, ANKH, ANKLE2
- ANKRD46, ANO1, ANO10, ANO2, ANO3, ANO4, ANO5, ANO6, ANO7, ANO8, ANO9, ANPEP, ANTKMT, ANTXR1, ANTXR2, ANTXRL, AOC2, AOC3, APCDD1, APCDD1L, APH1A, APH1B, APLNR, APLP1, APLP2, APMAP, APOLD1, APOO, APOOL, APP, APRG1, AQP1, AQP10, AQP11, AQP12A, AQP12B, AQP2, AQP3, AQP4, AQP5, AQP6, AQP7, AQP7B, AQP8, AQP9, ARB2BP, AREG, ARFGEF3, ARIH2OS, ARL6IP1
- ARL6IP5, ARL6IP6, ARLN, ARMC10, ARMCX1, ARMCX2, ARMCX3, ARMCX4, ARMCX6, ARMH3, ARMH4, ARSH, ARV1, ASAH2, ASGR1, ASGR2, ASIC1, ASIC2, ASIC3, ASIC4, ASIC5, ASPH, ASPHD1, ASPHD2, ASPRV1, ASTN1, ASTN2, ATAD1, ATAD3A, ATF6, ATF6B, ATG9A, ATG9B, ATL1, ATL2, ATL3, ATP10A, ATP10B, ATP10D, ATP11A, ATP11B, ATP11C, ATP12A, ATP13A1, ATP13A2, ATP13A3, ATP13A4, ATP13A5, ATP1A1, ATP1A2
- ATP1A3, ATP1A4, ATP1B1, ATP1B2, ATP1B3, ATP1B4, ATP2A1, ATP2A2, ATP2A3, ATP2B1, ATP2B2, ATP2B3, ATP2B4, ATP2C1, ATP2C2, ATP4A, ATP4B, ATP5MC1, ATP5MC2, ATP5MC3, ATP5MF, ATP5MJ, ATP5MK, ATP6AP1, ATP6AP1L, ATP6AP2, ATP6V0A1, ATP6V0A2, ATP6V0A4, ATP6V0B, ATP6V0C, ATP6V0E1, ATP6V0E2, ATP7A, ATP7B, ATP8A1, ATP8A2, ATP8B1, ATP8B2, ATP8B3, ATP8B4, ATP9A, ATP9B, ATPSCKMT, ATRAID, ATRN, ATRNL1, AVL9, AVPR1A, AVPR1B
- AVPR2, AWAT1, AWAT2, AXL, B3GALNT1, B3GALNT2, B3GALT1, B3GALT2, B3GALT4, B3GALT5, B3GALT6, B3GALT9, B3GAT1, B3GAT2, B3GAT3, B3GLCT, B3GNT2, B3GNT3, B3GNT4, B3GNT5, B3GNT6, B3GNT7, B3GNT8, B3GNT9, B4GALNT1, B4GALNT2, B4GALNT3, B4GALNT4, B4GALT1, B4GALT2, B4GALT3, B4GALT4, B4GALT5, B4GALT6, B4GALT7, B4GAT1, BACE1, BACE2, BAK1, BAMBI, BAX, BCAM, BCAP29, BCAP31, BCL2, BCL2L1, BCL2L10, BCL2L13, BCS1L, BDKRB1
- BDKRB2, BEAN1, BEST1, BEST2, BEST3, BEST4, BET1, BET1L, BFAR, BIK, BLCAP, BLTP1, BMPR1A, BMPR1B, BMPR2, BNIP1, BNIP3, BNIP3L, BOC, BOK, BPNT2, BRI3, BRI3BP, BRICD5, BRS3, BSCL2, BSG, BSND, BST2, BTC, BTLA, BTN1A1, BTN2A1, BTN2A2, BTN2A3P, BTN3A1, BTN3A2, BTN3A3, BTNL10P, BTNL2, BTNL3, BTNL8, BTNL9, C10orf105, C11orf24, C11orf87, C14orf132, C16orf54, C17orf78, C18orf15
- C19orf12, C19orf18, C1GALT1, C1GALT1C1, C1GALT1C1L, C1orf115, C1orf159, C1orf162, C1orf185, C1orf210, C1orf43, C20orf141, C2CD2, C2CD2L, C2orf74, C2orf92, C3AR1, C3orf18, C3orf20, C3orf33, C3orf80, C5AR1, C5AR2, C6, C6orf50, C6orf89, C8A, C8B, C9, C9orf57, CA12, CA14, CA9, CABP7, CACFD1, CACHD1, CACNA1A, CACNA1B, CACNA1C, CACNA1D, CACNA1E, CACNA1F, CACNA1G, CACNA1H, CACNA1I, CACNA1S, CACNA2D1, CACNA2D2, CACNA2D3, CACNA2D4
- CACNG1, CACNG2, CACNG3, CACNG4, CACNG5, CACNG6, CACNG7, CACNG8, CADM1, CADM2, CADM3, CADM4, CALCR, CALCRL, CALHM1, CALHM2, CALHM3, CALHM4, CALHM5, CALHM6, CALN1, CALY, CAMLG, CANT1, CANX, CASD1, CASR, CATSPER1, CATSPER2, CATSPER3, CATSPER4, CATSPERB, CATSPERD, CATSPERE, CATSPERG, CBARP, CCDC107, CCDC136, CCDC163, CCDC167, CCDC168, CCDC188, CCDC25, CCDC47, CCDC51, CCDC90B, CCKAR, CCKBR, CCPG1, CCR1
- CCR10, CCR2, CCR3, CCR4, CCR5, CCR6, CCR7, CCR8, CCR9, CCRL2, CD101, CD151, CD163, CD163L1, CD164, CD164L2, CD180, CD19, CD1A, CD1B, CD1C, CD1D, CD1E, CD2, CD200, CD200R1, CD200R1L, CD207, CD209, CD22, CD226, CD244, CD247, CD248, CD27, CD274, CD276, CD28, CD300A, CD300C, CD300E, CD300H, CD300LB, CD300LD, CD300LF, CD300LG, CD302, CD320, CD33, CD34
- CD36, CD37, CD38, CD3D, CD3E, CD3G, CD4, CD40, CD40LG, CD44, CD46, CD47, CD5, CD53, CD58, CD6, CD63, CD68, CD69, CD7, CD70, CD72, CD74, CD79A, CD79B, CD80, CD81, CD82, CD83, CD84, CD86, CD8A, CD8B, CD8B2, CD9, CD93, CD96, CD99, CD99L2, CDAN1, CDC14C, CDCP1, CDCP2, CDH1, CDH10, CDH11, CDH12, CDH15, CDH16, CDH17
- CDH18, CDH19, CDH2, CDH20, CDH22, CDH23, CDH24, CDH26, CDH3, CDH4, CDH5, CDH6, CDH7, CDH8, CDH9, CDHR1, CDHR2, CDHR3, CDHR4, CDHR5, CDIPT, CDKAL1, CDON, CDRT15L2, CDS1, CDS2, CEACAM1, CEACAM19, CEACAM20, CEACAM21, CEACAM3, CEACAM4, CEBPZOS, CELSR1, CELSR2, CELSR3, CEMIP2, CEND1, CEPT1, CERS1, CERS2, CERS3, CERS4, CERS5, CERS6, CFAP65, CFAP95, CFTR, CH25H, CHL1
- CHODL, CHPF, CHPF2, CHPT1, CHRFAM7A, CHRM1, CHRM2, CHRM3, CHRM4, CHRM5, CHRNA1, CHRNA10, CHRNA2, CHRNA3, CHRNA4, CHRNA5, CHRNA6, CHRNA7, CHRNA9, CHRNB1, CHRNB2, CHRNB3, CHRNB4, CHRND, CHRNE, CHRNG, CHST1, CHST10, CHST11, CHST12, CHST13, CHST14, CHST15, CHST2, CHST3, CHST4, CHST5, CHST6, CHST7, CHST8, CHST9, CHSY1, CHSY3, CIROP, CISD1, CISD2, CIST1, CKAP4, CKLF, CLCA2
- CLCA4, CLCC1, CLCN1, CLCN2, CLCN3, CLCN4, CLCN5, CLCN6, CLCN7, CLCNKA, CLCNKB, CLDN1, CLDN10, CLDN11, CLDN12, CLDN14, CLDN15, CLDN16, CLDN17, CLDN18, CLDN19, CLDN2, CLDN20, CLDN22, CLDN23, CLDN24, CLDN25, CLDN3, CLDN34, CLDN4, CLDN5, CLDN6, CLDN7, CLDN8, CLDN9, CLDND1, CLDND2, CLEC10A, CLEC12A, CLEC12B, CLEC14A, CLEC17A, CLEC1A, CLEC1B, CLEC2A, CLEC2B, CLEC2D, CLEC2L, CLEC4A, CLEC4C
- CLEC4D, CLEC4E, CLEC4F, CLEC4G, CLEC4M, CLEC5A, CLEC6A, CLEC7A, CLEC9A, CLECL1P, CLGN, CLIC1, CLIC2, CLIC3, CLIC4, CLIC5, CLIC6, CLMN, CLMP, CLN3, CLN5, CLN6, CLN8, CLPTM1, CLPTM1L, CLRN1, CLRN2, CLRN3, CLSTN1, CLSTN2, CLSTN3, CLTRN, CMKLR1, CMKLR2, CMTM1, CMTM2, CMTM3, CMTM4, CMTM5, CMTM6, CMTM7, CMTM8, CNEP1R1, CNGA1, CNGA2, CNGA3, CNGA4, CNGB1, CNGB3, CNIH1
- CNIH2, CNIH3, CNIH4, CNMD, CNNM1, CNNM2, CNNM3, CNNM4, CNPPD1, CNR1, CNR2, CNST, CNTNAP1, CNTNAP2, CNTNAP3, CNTNAP3B, CNTNAP4, CNTNAP5, COA1, COA3, COL13A1, COL17A1, COL23A1, COL25A1, COLCA1, COLEC12, COMT, COMTD1, COQ2, COQ8A, COQ8B, CORIN, COX10, COX11, COX14, COX15, COX16, COX18, COX20, COX4I1, COX4I2, COX6A1, COX6A2, COX6C, COX7A1, COX7A2, COX7A2L, COX7B, COX7B2, COX7C
- COX8A, COX8C, CPD, CPLANE1, CPT1A, CPT1B, CPT1C, CR1, CR2, CRB1, CRB2, CRB3, CREB3, CREB3L1, CREB3L2, CREB3L3, CREB3L4, CRELD1, CRHR1, CRHR2, CRIM1, CRLF2, CRLS1, CRTAM, CSF1, CSF1R, CSF2RA, CSF2RB, CSF3R, CSGALNACT1, CSGALNACT2, CSMD1, CSMD2, CSMD3, CSPG4, CSPG5, CT83, CTAGE1, CTAGE15, CTAGE4, CTAGE6, CTAGE8, CTAGE9, CTDNEP1, CTLA4, CTNS, CTXN1, CTXN2, CTXN3, CTXND1
- CTXND2, CUX1, CUZD1, CWH43, CX3CL1, CX3CR1, CXADR, CXCL16, CXCR1, CXCR2, CXCR3, CXCR4, CXCR5, CXCR6, CXorf1, CXorf66, CYB561, CYB561A3, CYB561D1, CYB561D2, CYB5A, CYB5B, CYB5R1, CYBA, CYBB, CYBC1, CYBRD1, CYC1, CYP19A1, CYP20A1, CYP26C1, CYP2D7, CYP2U1, CYP39A1, CYP3A4, CYP46A1, CYP4F11, CYP4F12, CYP4F22, CYP4F3, CYP4F8, CYP4V2, CYP4X1, CYP4Z1, CYP4Z2P, CYP51A1, CYP7A1, CYP7B1, CYP8B1, CYSLTR1
- CYSLTR2, CYSTM1, CYYR1, DAD1, DAG1, DAGLA, DAGLB, DBH, DCAF17, DCBLD1, DCBLD2, DCC, DCD, DCHS1, DCHS2, DCST1, DCST2, DCSTAMP, DCT, DDOST, DDR1, DDR2, DDRGK1, DEGS1, DEGS2, DENND5B, DERL1, DERL2, DERL3, DGAT1, DGAT2, DGAT2L6, DGCR2, DGKE, DHCR24, DHCR7, DHODH, DHRS3, DHRS7B, DIO1, DIO2, DIO3, DIPK1A, DIPK1B, DIPK1C, DISP1, DISP2, DISP3, DLK1, DLK2
- DLL1, DLL3, DLL4, DMAC1, DMPK, DNAJB12, DNAJB14, DNAJC1, DNAJC14, DNAJC15, DNAJC16, DNAJC18, DNAJC19, DNAJC22, DNAJC25, DNAJC30, DNAJC4, DNER, DOLK, DOLPP1, DPAGT1, DPM2, DPM3, DPP10, DPP4, DPP6, DPY19L1, DPY19L2, DPY19L2P1, DPY19L2P2, DPY19L3, DPY19L4, DRAM1, DRAM2, DRD1, DRD2, DRD3, DRD4, DRD5, DSC1, DSC2, DSC3, DSCAM, DSCAML1, DSE, DSEL, DSG1, DSG2, DSG3, DSG4
- DUOX1, DUOX2, DUOXA1, DUOXA2, DYNAP, DYSF, EBAG9, EBP, EBPL, ECE1, ECE2, ECEL1, ECSCR, EDA, EDA2R, EDAR, EDEM1, EDNRA, EDNRB, EEF1AKMT4-ECE2, EFNB1, EFNB2, EFNB3, EGF, EGFR, EI24, EIF2AK3, ELAPOR1, ELAPOR2, ELFN1, ELFN2, ELOVL1, ELOVL2, ELOVL3, ELOVL4, ELOVL5, ELOVL6, ELOVL7, EMB, EMC1, EMC10, EMC3, EMC4, EMC6, EMC7, EMCN, EMD, EMP1, EMP2, EMP3
- ENG, ENPEP, ENPP1, ENPP3, ENPP4, ENPP5, ENPP7, ENTPD1, ENTPD2, ENTPD3, ENTPD4, ENTPD6, ENTPD7, ENTPD8, ENTREP1, ENTREP2, ENTREP3, EPCAM, EPGN, EPHA1, EPHA10, EPHA2, EPHA3, EPHA4, EPHA5, EPHA6, EPHA7, EPHA8, EPHB1, EPHB2, EPHB3, EPHB4, EPHB6, EPHX1, EPHX3, EPHX4, EPOR, EQTN, ERAP1, ERAP2, ERBB2, ERBB3, ERBB4, EREG, ERG28, ERGIC1, ERGIC2, ERGIC3, ERLIN1, ERLIN2
- ERLN, ERMAP, ERMARD, ERMP1, ERN1, ERN2, ERVFC1, ERVFRD-1, ERVK-18, ERVK-19, ERVK-21, ERVK-24, ERVK-25, ERVK-6, ERVK-7, ERVK-8, ERVK-9, ERVK13-1, ERVMER34-1, ERVPABLB-1, ERVS71-1, ERVV-1, ERVV-2, ERVW-1, ESAM, ESYT1, ESYT2, ESYT3, EVA1A, EVA1B, EVA1C, EVC, EVC2, EVI2A, EVI2B, EXD2, EXT1, EXT2, EXTL1, EXTL2, EXTL3, F11R, F2R, F2RL1, F2RL2, F2RL3, F3, FA2H, FAAH, FAAH2
- FADS1, FADS2, FADS2B, FADS3, FADS6, FAIM2, FAM118A, FAM151A, FAM156A, FAM162A, FAM162B, FAM163A, FAM163B, FAM168B, FAM171A1, FAM171A2, FAM171B, FAM174A, FAM174B, FAM174C, FAM187A, FAM187B, FAM200A, FAM209A, FAM209B, FAM20B, FAM20C, FAM210A, FAM210B, FAM234A, FAM234B, FAM241A, FAM241B, FAM87A, FAM8A1, FAP, FAR1, FAR2, FAS, FASLG, FAT1, FAT2, FAT3, FAT4, FATE1, FAXC, FAXDC2, FBXW7-AS1, FCAMR, FCAR
- FCER1A, FCER1G, FCER2, FCGR1A, FCGR1BP, FCGR2A, FCGR2B, FCGR2C, FCGR3A, FCGRT, FCMR, FCRL1, FCRL2, FCRL3, FCRL4, FCRL5, FCRL6, FDFT1, FER1L5, FER1L6, FFAR1, FFAR2, FFAR3, FFAR4, FGFR1, FGFR2, FGFR3, FGFR4, FGFRL1, FIBCD1, FICD, FIMP, FIS1, FITM1, FITM2, FKBP11, FKBP8, FKRP, FKTN, FLRT1, FLRT2, FLRT3, FLT1, FLT3, FLT3LG, FLT4, FLVCR1, FLVCR2, FMO1, FMO2
- FMO3, FMO4, FMO5, FMO6P, FMR1NB, FNDC10, FNDC3A, FNDC3B, FNDC4, FNDC5, FNDC9, FOLH1, FOXRED1, FPR1, FPR2, FPR3, FRAS1, FREM2, FREY1, FRMD3, FRMD5, FRRS1, FRRS1L, FSHR, FUNDC1, FUNDC2, FURIN, FUT1, FUT10, FUT11, FUT2, FUT3, FUT4, FUT5, FUT6, FUT7, FUT8, FUT9, FXYD1, FXYD2, FXYD3, FXYD4, FXYD5, FXYD6, FXYD6P3, FXYD7, FZD1, FZD10, FZD2, FZD3
- FZD4, FZD5, FZD6, FZD7, FZD8, FZD9, G6PC1, G6PC2, G6PC3, GABBR1, GABBR2, GABRA1, GABRA2, GABRA3, GABRA4, GABRA5, GABRA6, GABRB1, GABRB2, GABRB3, GABRD, GABRE, GABRG1, GABRG2, GABRG3, GABRP, GABRQ, GABRR1, GABRR2, GABRR3, GAFA1, GAL3ST1, GAL3ST2, GAL3ST3, GAL3ST4, GALNT1, GALNT10, GALNT11, GALNT12, GALNT13, GALNT14, GALNT15, GALNT16, GALNT17, GALNT18, GALNT2, GALNT3, GALNT4, GALNT5, GALNT6
- GALNT7, GALNT8, GALNT9, GALNTL5, GALNTL6, GALR1, GALR2, GALR3, GAPT, GASK1B, GBGT1, GCGR, GCNT1, GCNT2, GCNT3, GCNT4, GCNT7, GDAP1, GDE1, GDPD1, GDPD2, GDPD3, GDPD4, GDPD5, GET1, GFRAL, GFY, GGCX, GGT1, GGT3P, GGT5, GGT6, GGT7, GGTA1, GHITM, GHR, GHRHR, GHSR, GIMAP1, GIMAP5, GINM1, GIPR, GJA1, GJA10, GJA3, GJA4, GJA5, GJA8, GJA9, GJB1
- GJB2, GJB3, GJB4, GJB5, GJB6, GJB7, GJC1, GJC2, GJC3, GJD2, GJD3, GJD4, GJE1, GK, GK2, GLCE, GLDN, GLG1, GLIPR1, GLIPR1L2, GLMP, GLP1R, GLP2R, GLRA1, GLRA2, GLRA3, GLRB, GLT6D1, GLT8D1, GLT8D2, GNPTAB, GNRHR, GNRHR2, GOLGA5, GOLGB1, GOLIM4, GOLM1, GOLM2, GOLT1A, GOLT1B, GOSR1, GOSR2, GP1BA, GP1BB, GP5, GP6, GP9, GPA33, GPAA1, GPAT2
- GPAT3, GPAT4, GPBAR1, GPER1, GPM6A, GPM6B, GPNMB, GPR101, GPR107, GPR108, GPR119, GPR12, GPR132, GPR135, GPR137, GPR137B, GPR137C, GPR139, GPR141, GPR142, GPR143, GPR146, GPR148, GPR149, GPR15, GPR150, GPR151, GPR152, GPR153, GPR155, GPR156, GPR157, GPR158, GPR160, GPR161, GPR162, GPR17, GPR171, GPR173, GPR174, GPR176, GPR179, GPR18, GPR180, GPR182, GPR183, GPR19, GPR20, GPR21, GPR22
- GPR25, GPR26, GPR27, GPR3, GPR31, GPR32, GPR32P1, GPR33, GPR34, GPR35, GPR37, GPR37L1, GPR39, GPR4, GPR42, GPR45, GPR50, GPR52, GPR55, GPR6, GPR61, GPR62, GPR63, GPR65, GPR68, GPR75, GPR78, GPR82, GPR83, GPR84, GPR85, GPR87, GPR88, GPR89A, GPR89B, GPRC5A, GPRC5B, GPRC5C, GPRC5D, GPRC6A, GPX8, GRAMD1A, GRAMD1B, GRAMD1C, GRAMD2A, GRAMD4, GREB1, GREB1L, GRIA1, GRIA2
- GRIA3, GRIA4, GRID1, GRID2, GRIK1, GRIK2, GRIK3, GRIK4, GRIK5, GRIN1, GRIN2A, GRIN2B, GRIN2C, GRIN2D, GRIN3A, GRIN3B, GRINA, GRM1, GRM2, GRM3, GRM4, GRM5, GRM6, GRM7, GRM8, GRPR, GSDMA, GSDMB, GSDMD, GSG1, GSG1L, GSG1L2, GTSCR1, GUCY2C, GUCY2D, GUCY2F, GXYLT1, GXYLT2, GYPA, GYPB, GYPC, GYPE, HACD1, HACD2, HACD3, HACD4, HAS1, HAS2, HAS3, HAVCR1
- HAVCR2, HBEGF, HCAR1, HCAR2, HCAR3, HCN1, HCN2, HCN3, HCN4, HCRTR1, HCRTR2, HCST, HECTD4, HEG1, HEPACAM, HEPACAM2, HEPH, HEPHL1, HERPUD1, HERPUD2, HERVK, HFE, HGSNAT, HHAT, HHATL, HHLA2, HIDE1, HIGD1A, HIGD1B, HIGD1C, HIGD2A, HIGD2B, HILPDA, HLA-A, HLA-B, HLA-C, HLA-DMA, HLA-DMB, HLA-DOA, HLA-DOB, HLA-DPA1, HLA-DPB1, HLA-DQA1, HLA-DQA2, HLA-DQB1, HLA-DQB2, HLA-DRA, HLA-DRB1, HLA-DRB3, HLA-DRB4
- HLA-DRB5, HLA-E, HLA-F, HLA-G, HLA-H, HM13, HMGCR, HMOX1, HMOX2, HPN, HRCT1, HRH1, HRH2, HRH3, HRH4, HRK, HS2ST1, HS3ST2, HS3ST3A1, HS3ST3B1, HS3ST4, HS3ST5, HS3ST6, HS6ST1, HS6ST2, HS6ST3, HSD11B1, HSD17B12, HSD17B2, HSD17B7, HSD3B1, HSD3B2, HSD3B7, HTR1A, HTR1B, HTR1D, HTR1E, HTR1F, HTR2A, HTR2B, HTR2C, HTR3A, HTR3B, HTR3C, HTR3D, HTR3E, HTR4, HTR5A, HTR6, HTR7
- HTRA2, HVCN1, HYAL4, ICAM1, ICAM2, ICAM3, ICAM4, ICAM5, ICMT, ICOS, ICOSLG, IER3, IER3IP1, IFI27, IFI27L1, IFI27L2, IFI6, IFITM1, IFITM10, IFITM2, IFITM3, IFITM5, IFNAR1, IFNAR2, IFNGR1, IFNGR2, IFNLR1, IGDCC3, IGDCC4, IGF1R, IGF2R, IGFLR1, IGHA1, IGHA2, IGHD, IGHE, IGHG1, IGHG2, IGHG3, IGHG4, IGHM, IGSF1, IGSF11, IGSF23, IGSF3, IGSF5, IGSF6, IGSF8, IGSF9, IGSF9B
- IKBIP, IL10RA, IL10RB, IL11RA, IL12RB1, IL12RB2, IL13RA1, IL13RA2, IL15RA, IL17RA, IL17RB, IL17RC, IL17RD, IL17RE, IL18R1, IL18RAP, IL1R1, IL1R2, IL1RAP, IL1RAPL1, IL1RAPL2, IL1RL1, IL1RL2, IL20RA, IL20RB, IL21R, IL22RA1, IL23R, IL27RA, IL2RA, IL2RB, IL2RG, IL31RA, IL3RA, IL4R, IL5RA, IL6R, IL6ST, IL7R, IL9R, ILDR1, ILDR2, ILVBL, IMMP2L, IMMT, IMPG2, INAFM1, INAFM2, INSIG1, INSIG2
- INSR, INSRR, INTS1, INTS2, INTS5, IRAG1, IRAG2, ISLR2, ITFG1, ITGA1, ITGA10, ITGA11, ITGA2, ITGA2B, ITGA3, ITGA4, ITGA5, ITGA6, ITGA7, ITGA8, ITGA9, ITGAD, ITGAE, ITGAL, ITGAM, ITGAV, ITGAX, ITGB1, ITGB2, ITGB3, ITGB4, ITGB5, ITGB6, ITGB7, ITGB8, ITM2A, ITM2B, ITM2C, ITPR1, ITPR2, ITPR3, ITPRIP, ITPRIPL1, ITPRIPL2, IYD, IZUMO1, IZUMO2, IZUMO3, JAG1, JAG2
- JAGN1, JAM2, JAM3, JAML, JKAMP, JPH1, JPH2, JPH3, JPH4, JTB, KANTR, KASH5, KCNA1, KCNA10, KCNA2, KCNA3, KCNA4, KCNA5, KCNA6, KCNA7, KCNB1, KCNB2, KCNC1, KCNC2, KCNC3, KCNC4, KCND1, KCND2, KCND3, KCNE1, KCNE2, KCNE3, KCNE4, KCNE5, KCNF1, KCNG1, KCNG2, KCNG3, KCNG4, KCNH1, KCNH2, KCNH3, KCNH4, KCNH5, KCNH6, KCNH7, KCNH8, KCNJ1, KCNJ10, KCNJ11
- KCNJ12, KCNJ13, KCNJ14, KCNJ15, KCNJ16, KCNJ18, KCNJ2, KCNJ3, KCNJ4, KCNJ5, KCNJ6, KCNJ8, KCNJ9, KCNK1, KCNK10, KCNK12, KCNK13, KCNK15, KCNK16, KCNK17, KCNK18, KCNK2, KCNK3, KCNK4, KCNK5, KCNK6, KCNK7, KCNK9, KCNMA1, KCNMB1, KCNMB2, KCNMB3, KCNMB4, KCNN1, KCNN2, KCNN3, KCNN4, KCNQ1, KCNQ2, KCNQ3, KCNQ4, KCNQ5, KCNS1, KCNS2, KCNS3, KCNT1, KCNT2, KCNU1, KCNV1, KCNV2
- KCT2, KDELR1, KDELR2, KDELR3, KDR, KDSR, KEL, KHDC1, KIAA0040, KIAA0319, KIAA0319L, KIAA1549, KIAA1549L, KIAA2013, KIDINS220, KIR2DL1, KIR2DL2, KIR2DL3, KIR2DL4, KIR2DL5A, KIR2DL5B, KIR2DS1, KIR2DS2, KIR2DS3, KIR2DS4, KIR2DS5, KIR3DL1, KIR3DL2, KIR3DL3, KIR3DS1, KIRREL1, KIRREL2, KIRREL3, KISS1R, KIT, KITLG, KL, KLB, KLHDC7A, KLRB1, KLRC1, KLRC2, KLRC3, KLRC4, KLRD1, KLRF1, KLRF2, KLRG1, KLRG2, KLRK1
- KMO, KNCN, KREMEN1, KREMEN2, KRT10-AS1, KRTCAP2, KRTCAP3, KTN1, L1CAM, LAG3, LAIR1, LAMP1, LAMP2, LAMP3, LAMP5, LAPTM4A, LAPTM4B, LAPTM5, LARGE1, LARGE2, LASP1NB, LAT, LAT2, LAX1, LAYN, LBR, LCLAT1, LCT, LCTL, LDAF1, LDLR, LDLRAD1, LDLRAD2, LDLRAD3, LDLRAD4, LEMD1, LEMD2, LEMD3, LEPR, LEPROT, LEPROTL1, LETM1, LETM2, LETMD1, LFNG, LGR4, LGR5, LGR6, LHCGR, LHFPL1
- LHFPL2, LHFPL3, LHFPL4, LHFPL5, LHFPL6, LHFPL7, LIFR, LILRA1, LILRA2, LILRA4, LILRA5, LILRA6, LILRB1, LILRB2, LILRB3, LILRB4, LILRB5, LIM2, LIME1, LINC00052, LINC00301, LINC00477, LINC00596, LINC00862, LINC02912, LINGO1, LINGO2, LINGO3, LINGO4, LMAN1, LMAN1L, LMAN2, LMAN2L, LMBR1, LMBR1L, LMBRD1, LMBRD2, LMF1, LMF2, LMTK2, LMTK3, LNPEP, LNPK, LPAR1, LPAR2, LPAR3, LPAR4, LPAR5, LPAR6, LPCAT1
- LPCAT2, LPCAT3, LPCAT4, LPGAT1, LRAT, LRBA, LRCH4, LRFN1, LRFN2, LRFN3, LRFN4, LRFN5, LRIG1, LRIG2, LRIG3, LRIT1, LRIT2, LRIT3, LRP1, LRP10, LRP11, LRP12, LRP1B, LRP2, LRP3, LRP4, LRP5, LRP6, LRP8, LRRC15, LRRC19, LRRC24, LRRC25, LRRC26, LRRC3, LRRC32, LRRC37A, LRRC37A2, LRRC37A3, LRRC37B, LRRC38, LRRC3B, LRRC3C, LRRC4, LRRC4B, LRRC4C, LRRC52, LRRC53, LRRC55, LRRC59
- LRRC66, LRRC70, LRRC8A, LRRC8B, LRRC8C, LRRC8D, LRRC8E, LRRN1, LRRN2, LRRN3, LRRN4, LRRN4CL, LRRTM1, LRRTM2, LRRTM3, LRRTM4, LRTM1, LRTM2, LSMEM1, LSMEM2, LSR, LST1, LTB, LTB4R, LTB4R2, LTBR, LTC4S, LTK, LVRN, LY6G6F, LY75, LY9, LYSET, LYSMD3, LYSMD4, LYVE1, M6PR, MACO1, MADCAM1, MAG, MAGT1, MAJIN, MAL, MAL2, MALL, MALRD1, MAMDC4, MAN1A1, MAN1A2, MAN1B1
- MAN1C1, MAN2A1, MAN2A2, MANBAL, MANEA, MANEAL, MANSC1, MANSC4, MAOA, MAOB, MARCHF1, MARCHF11, MARCHF2, MARCHF3, MARCHF4, MARCHF5, MARCHF6, MARCHF8, MARCHF9, MARCO, MARVELD1, MARVELD2, MARVELD3, MAS1, MAS1L, MAVS, MBOAT1, MBOAT2, MBOAT4, MBOAT7, MBTPS1, MBTPS2, MC1R, MC2R, MC3R, MC4R, MC5R, MCAM, MCEMP1, MCHR1, MCHR2, MCL1, MCOLN1, MCOLN2, MCOLN3, MCTP1, MCTP2, MCU, MCUB, MCUR1
- MEGF10, MEGF11, MEGF8, MEGF9, MEP1A, MEP1B, MERTK, MEST, MET, METTL25B, MFAP3, MFAP3L, MFF, MFN1, MFN2, MFNG, MFRP, MFSD1, MFSD10, MFSD11, MFSD12, MFSD13A, MFSD14A, MFSD14B, MFSD14CP, MFSD2A, MFSD2B, MFSD3, MFSD4A, MFSD4B, MFSD5, MFSD6, MFSD6L, MFSD8, MFSD9, MGAM, MGAM2, MGARP, MGAT1, MGAT2, MGAT3, MGAT4A, MGAT4B, MGAT4C, MGAT4D, MGAT5, MGAT5B, MGST1, MGST2, MGST3
- MIA2, MIA3, MICA, MICB, MICOS10, MICOS13, MIEF1, MIEF2, MIGA1, MIGA2, MILR1, MINAR1, MINAR2, MIP, MIR17HG, MISFA, MLANA, MLC1, MLEC, MLNR, MMD, MMD2, MME, MMEL1, MMGT1, MMP14, MMP15, MMP16, MMP23B, MMP24, MOG, MOGAT1, MOGAT2, MOGAT3, MOGS, MOSMO, MOSPD1, MOSPD2, MOSPD3, MOXD1, MPC1, MPC1L, MPC2, MPDU1, MPEG1, MPIG6B, MPL, MPPE1, MPV17, MPV17L
- MPV17L2, MPZ, MPZL1, MPZL2, MPZL3, MR1, MRAP, MRAP2, MRC1, MRC2, MRGPRD, MRGPRE, MRGPRF, MRGPRG, MRGPRX1, MRGPRX2, MRGPRX3, MRGPRX4, MRLN, MROH7, MRS2, MS4A1, MS4A10, MS4A12, MS4A13, MS4A14, MS4A15, MS4A18, MS4A2, MS4A3, MS4A4A, MS4A4E, MS4A5, MS4A6A, MS4A6E, MS4A7, MS4A8, MSLNL, MSMO1, MSR1, MST1R, MT-ATP6, MT-ATP8, MT-CO1, MT-CO2, MT-CO3, MT-CYB, MT-ND1, MT-ND2, MT-ND3
- MT-ND4, MT-ND4L, MT-ND5, MT-ND6, MTARC1, MTCH1, MTCH2, MTCL3, MTDH, MTFP1, MTLN, MTNAP1, MTNR1A, MTNR1B, MTX1, MUC1, MUC12, MUC13, MUC15, MUC16, MUC17, MUC21, MUC22, MUC3A, MUC3B, MUC4, MUCL3, MUL1, MUSK, MXRA7, MXRA8, MYADM, MYADML2, MYMK, MYMX, MYO9A, MYOF, MYORG, MYRF, MYRFL, NAALAD2, NAALADL1, NAALADL2, NAGPA, NALCN, NALF1, NALF2, NAT14, NAT8, NAT8B
- NAT8L, NCAM1, NCAM2, NCEH1, NCKAP1, NCKAP1L, NCLN, NCMAP, NCR1, NCR2, NCR3, NCR3LG1, NCSTN, NDC1, NDFIP1, NDFIP2, NDST1, NDST2, NDST3, NDST4, NDUFA1, NDUFA11, NDUFA13, NDUFA3, NDUFA4, NDUFB1, NDUFB11, NDUFB3, NDUFB4, NDUFB5, NDUFB6, NDUFB8, NDUFC1, NDUFC2, NDUFC2-KCTD14, NECTIN1, NECTIN2, NECTIN3, NECTIN4, NEMP1, NEMP2, NEO1, NETO1, NETO2, NFAM1, NFASC, NFE2L1, NFXL1, NGFR, NINJ1
- NINJ2, NIPA1, NIPA2, NIPAL1, NIPAL2, NIPAL3, NIPAL4, NKAIN1, NKAIN2, NKAIN3, NKAIN4, NKG7, NKPD1, NLGN1, NLGN2, NLGN3, NLGN4X, NLGN4Y, NMBR, NMUR1, NMUR2, NNT, NOC4L, NOMO1, NOMO2, NOMO3, NOTCH1, NOTCH2, NOTCH3, NOTCH4, NOX1, NOX3, NOX4, NOX5, NPBWR1, NPBWR2, NPC1, NPC1L1, NPDC1, NPFFR1, NPFFR2, NPHS1, NPIPB11, NPIPB12, NPIPB13, NPIPB3, NPIPB4, NPIPB5, NPR1, NPR2
- NPR3, NPSR1, NPTN, NPTXR, NPY1R, NPY2R, NPY4R, NPY4R2, NPY5R, NPY6R, NRAC, NRCAM, NRG1, NRG2, NRG3, NRG4, NRM, NRP1, NRP2, NRROS, NRSN1, NRSN2, NRXN1, NRXN2, NRXN3, NSDHL, NSG1, NSG2, NTRK1, NTRK2, NTRK3, NTSR1, NTSR2, NUP210, NUP210L, NUS1, NXPE2, NYNRIN, OCA2, OCLN, OCSTAMP, ODF4, ODR4, OGFOD3, OLR1, OMA1, OPA1, OPALIN, OPN1LW, OPN1MW

Category: transmembrane (part 1 of 2)